A compound

## Properties
- Formula: C20H24O4
- Exact mass: 328.1675
- Mol weight: 328.40

## Classification
- Phytochemical compounds > Terpenoids > Sesquiterpenoids (C15) > Guaianolide

The compound described above: Vernoflexin
KEGG compound C09578

## Cross-references
- CAS: 57576-43-9
- PubChem: 11769
- ChEBI: 9961
- KNApSAcK: C00003386
- J-GLOBAL: J14.154B
